galactan degradation locus of Dickeya dadantii (PUL0209)

Experimentally studied polysaccharide utilization locus (dbCAN-PUL).
Substrate: galactan
Direction: degradation
Organism: Dickeya dadantii
Genome: CP002038.1, 3416624-3428226
Loci: ganR-ganK
Evidence: enzyme activity assay, gene deletion mutant and growth assay
PMID: 17644603
CAZyme families: GH42,GH53
Paper: Characterization of the Erwinia chrysanthemi Gan locus, involved in galactan catabolism. 17644603, J Bacteriol. 2007 Oct;189(19):7053-61. doi: 10.1128/JB.00845-07. Epub 2007 Jul 20.

beta-1,4-Galactan is a major component of the ramified regions of pectin. Analysis of the genome of the plant pathogenic bacteria Erwinia chrysanthemi revealed the presence of a cluster of eight genes encoding proteins potentially involved in galactan utilization. The predicted transport system would comprise a specific porin GanL and an ABC transporter made of four proteins, GanFGK(2). Degradation of galactans would be catalyzed by the periplasmic 1,4-beta-endogalactanase GanA, which released oligogalactans from trimer to hexamer. After their transport through the inner membrane, oligogalactans would be degraded into galactose by the cytoplasmic 1,4-beta-exogalactanase GanB. Mutants affected for the porin or endogalactanase were unable to grow on galactans, but they grew on galactose and on a mixture of galactotriose, galactotetraose, galactopentaose, and galactohexaose. Mutants affected for the periplasmic galactan binding protein, the transporter ATPase, or the exogalactanase were only able to grow on galactose. Thus, the phenotypes of these mutants confirmed the functionality of the gan locus in transport and catabolism of galactans. These mutations did not affect the virulence of E. chrysanthemi on chicory leaves, potato tubers, or Saintpaulia ionantha, suggesting an accessory role of galactan utilization in the bacterial pathogeny.

Genes in order:

Dda3937_02396 (ganR), 1-1074 (-): transcription factor, LacI,DBD-SUPERFAMILY + 0036955
Dda3937_02395 (ganL), 1342-2613 (+): transporter, TC 1.B.3.1.1
Dda3937_02393 (ganB), 3202-5259 (-): CAZyme, GH42
Dda3937_02392 (ganA), 5396-6595 (-): CAZyme, GH53
Dda3937_02391 (ganG), 6601-7497 (-): transporter, TC 3.A.1.1.2
Dda3937_02390 (ganF), 7508-8815 (-): transporter, TC 3.A.1.1.2
Dda3937_02389 (ganE), 8889-10136 (-): transporter, TC 3.A.1.1.2
Dda3937_02388 (ganK), 10494-11603 (+): transporter, TC 3.A.1.1.4
Dda3937_02387, 11569-11603 (-): hypothetical protein